Pathway figure: Proposed model for two mechanisms of T-cell deletion—intrinsic cell death and AICD—in limiting the accumulation of transgene responsive T cells in the liver following AAV2/8 gene transfer
Paper: The Role of Apoptosis in Immune Hyporesponsiveness Following AAV8 Liver Gene Transfer. Susan M Faust, et al. Mol Ther. 2013 Dec;21(12):2227-2235. PMC3863804, Figure 8
Possible Homo sapiens genes, matched automatically to the figure's text: FAS, FASLG, IFNG, TNF

Caption: Proposed model for two mechanisms of T-cell deletion—intrinsic cell death and AICD—in limiting the accumulation of transgene responsive T cells in the liver following AAV2/8 gene transfer. In the secondary lymphoid organs, AAV2/8 transgene-reactive T cells undergo intrinsic cell death in response to IL-2 deprivation. T cells that escape this pathway upregulate Fas and infiltrate the liver. (a) In response to FasL-expressing AAV2/8-transduced hepatocytes and reactivation with transgene antigen, the T cells undergo AICD. (b) In the absence of intrinsic cell death and AICD, T cells are amplified, accumulate in the liver, and induce a non-cytolytic suppression of vector transgene expression.
